IFNAR1: pathway-derived functional interactions
Reactome functional interaction network. Organism: Homo sapiens.

IFNAR1 acts on and is acted on by [catalysis, same complex, shared input] TYK2.
IFNAR1 acts on and is inhibited (-) by [catalysis, inhibition, same complex, shared input] STAT1.
IFNAR1 is acted on by [catalysis, inhibition, same complex, shared input] IFNA1, IFNA10, IFNA14, IFNA16, IFNA17, IFNA2, IFNA21, IFNA4, IFNA5, IFNA6, IFNA7, IFNA8, IFNAR2, IFNB1, JAK1.
IFNAR1 is acted on by [catalysis] PTPN1.
IFNAR1 is acted on by [expression control, same reaction] JUN.
IFNAR1 is acted on by [expression control] AR, ATF1, ESR1, POU3F1, POU3F2.
IFNAR1 is functionally linked, without direction, to [catalysis, inhibition, same complex, shared input] STAT2.
IFNAR1 is functionally linked, without direction, to [catalysis, inhibition] PTPN11, PTPN6.
IFNAR1 is functionally linked, without direction, to [same complex, same reaction, shared input] SOCS1, SOCS3.
IFNAR1 is functionally linked, without direction, to [same complex, shared input] IFNG.
IFNAR1 is functionally linked, without direction, to [same reaction] FOS, NFATC1, NFATC2, NFATC3.
IFNAR1 is inhibited by (-) [inhibition] RPS27A, UBA52, UBB, UBC.